Pathway: Intestinal immune network for IgA production
KEGG reference pathway map04672
Class: Organismal Systems > Immune system

The intestine is the largest lymphoid tissue in the body. One striking feature of intestinal immunity is its ability to generate great amounts of noninflammatory immunoglobulin A (IgA) antibodies that serve as the first line of defense against microorganisms. The basic map of IgA production includes induction of mucosal B cells in the Peyer's patches, circulation through the bloodstream and homing to intestinal mucosa of IgA-commited plasma cells, and local antibody production for export across the intestinal membranes. Multiple cytokines, including TGF-{beta}, IL-10, IL-4, IL-5, and IL-6, are required to promote IgA class switching and terminal differentiation process of the B cells. Secreted IgA promotes immune exclusion by entrapping dietary antigens and microorganisms in the mucus and functions for neutralization of toxins and pathogenic microbes.

Interactions and regulation
CD80/CD86 activates CD28 by binding.
MHC2 activates TRAV/TRBV by binding.
TNFSF13 activates TNFRSF13B and TNFRSF17 by binding.
TNFSF13B activates TNFRSF13B, TNFRSF17 and TNFRSF13C by binding.
MADCAM1 binds ITGA4/ITGB7.
CXCL12 binds CXCR4.
CCL28 binds CCR10.
CCL25 binds CCR9.
IGH binds PIGR.
TNFSF5 activates TNFRSF5 by binding.
ICOSLG activates ICOS by binding.
IL15 binds IL15RA.
TNFRSF3 activates MAP3K14.

Orthologs on the map
lymphotoxin beta receptor TNFR superfamily member 3 (TNFRSF3, LTBR, K03159): human LTBR
tumor necrosis factor receptor superfamily member 5 (TNFRSF5, CD40, K03160): human CD40
tumor necrosis factor ligand superfamily member 5 (TNFSF5, CD40L, K03161): human CD40LG
C-C chemokine receptor type 9 (CCR9, CDw199, K04184): human CCR9
C-C chemokine receptor type 10 (CCR10, K04185): human CCR10
C-X-C chemokine receptor type 4 (CXCR4, CD184, K04189): human CXCR4
mitogen-activated protein kinase kinase kinase 14 (MAP3K14, NIK, K04466) [EC 2.7.11.25]: human MAP3K14
interleukin 15 receptor alpha (IL15RA, CD215, K05074): human IL15RA
tumor necrosis factor receptor superfamily member 13B (TNFRSF13B, TACI, K05150): human TNFRSF13B
tumor necrosis factor receptor superfamily member 13C (TNFRSF13C, BAFFR, K05151): human TNFRSF13C
tumor necrosis factor receptor superfamily member 17 (TNFRSF17, BCMA, K05153): human TNFRSF17
interleukin 6 (IL6, K05405): human IL6
CD80 antigen (CD80, K05412): human CD80
CD86 antigen (CD86, K05413): human CD86
interleukin 5 (IL5, K05428): human IL5
interleukin 2 (IL2, K05429): human IL2
interleukin 4 (IL4, K05430): human IL4
interleukin 15 (IL15, K05433): human IL15
interleukin 10 (IL10, CSIF, K05443): human IL10
tumor necrosis factor ligand superfamily member 13 (TNFSF13, APRIL, K05475): human TNFSF13
tumor necrosis factor ligand superfamily member 13B (TNFSF13B, TNFSF20, K05476): human TNFSF13B
C-C motif chemokine 28 (CCL28, K05513): human CCL28
CD28 antigen (CD28, K06470): human CD28
integrin alpha 4 (ITGA4, CD49d, K06483): human ITGA4
integrin beta 7 (ITGB7, K06590): human ITGB7
inducible T-cell co-stimulator ligand (ICOSLG, ICOSL, K06710): human 102723996, ICOSLG
inducible T-cell co-stimulator (ICOS, AILIM, K06713): human ICOS
MHC class II antigen (MHC2, K06752): human 100507709, 100507714, 100509457, 101060835, HLA-DMA, HLA-DMB, HLA-DOA, HLA-DOB, HLA-DPA1, HLA-DPB1, HLA-DQA1, HLA-DQA2, HLA-DQB1, HLA-DQB2, HLA-DRA, HLA-DRB1, HLA-DRB3, HLA-DRB4, HLA-DRB5
mucosal vascular addressin cell adhesion molecule 1 (MADCAM1, K06779): human MADCAM1
immunoglobulin heavy chain (IGH, K06856): human IGH
C-X-C motif chemokine 12 (CXCL12, K10031): human CXCL12
T cell receptor alpha chain V region (TRAV, K10784)
T-cell receptor beta chain V region (TRBV, K10785)
activation-induced cytidine deaminase (AICDA, AID, K10989) [EC 3.5.4.38]: human AICDA
C-C motif chemokine 25 (CCL25, K13072): human CCL25
polymeric immunoglobulin receptor (PIGR, K13073): human PIGR
transforming growth factor beta-1 (TGFB1, K13375): human TGFB1

Compounds
Retinoate (C00777)
9-cis-Retinoic acid (C15493)

Related pathways
Antigen processing and presentation (map04612)
T cell receptor signaling pathway (map04660)
B cell receptor signaling pathway (map04662)
Leukocyte transendothelial migration (map04670)

Cross-references
GO: 0002387

References
Fagarasan S and Honjo T. Intestinal IgA synthesis: regulation of front-line body defences. Nat Rev Immunol 3:63-72 (2003) doi:10.1038/nri982
Macpherson AJ et al. The immune geography of IgA induction and function. Mucosal Immunol 1:11-22 (2008) doi:10.1038/mi.2007.6
Kunisawa J and Kiyono H. A marvel of mucosal T cells and secretory antibodies for the creation of first lines of defense. Cell Mol Life Sci 62:1308-21 (2005) doi:10.1007/s00018-005-5035-1
Cerutti A and Rescigno M. The biology of intestinal immunoglobulin A responses. Immunity 28:740-50 (2008) doi:10.1016/j.immuni.2008.05.001
Tsuji M et al. Dynamic interactions between bacteria and immune cells leading to intestinal IgA synthesis. Semin Immunol 20:59-66 (2008) doi:10.1016/j.smim.2007.12.003
Corthesy B. Roundtrip ticket for secretory IgA: role in mucosal homeostasis? J Immunol 178:27-32 (2007) doi:10.4049/jimmunol.178.1.27
Suzuki K and Fagarasan S. How host-bacterial interactions lead to IgA synthesis in the gut. Trends Immunol 29:523-31 (2008) doi:10.1016/j.it.2008.08.001
Mora JR and von Andrian UH. Differentiation and homing of IgA-secreting cells. Mucosal Immunol 1:96-109 (2008) doi:10.1038/mi.2007.14
Suzuki K et al. Intestinal IgA synthesis: a primitive form of adaptive immunity that regulates microbial communities in the gut. Semin Immunol 19:127-35 (2007) doi:10.1016/j.smim.2006.10.001
Cerutti A. The regulation of IgA class switching. Nat Rev Immunol 8:421-34 (2008) doi:10.1038/nri2322
PubMed ids linked to this entry: 12511876, 15971106, 17161619, 17182536, 18243016, 18483500, 18549797, 18838301, 19079156, 19079167
